dITP (cpd00977) in ModelSEED biochemistry

formula C10H11N4O13P3, charge -4, mass 489.0; SMILES O=c1[nH]cnc2c1ncn2[C@H]1C[C@H](O)[C@@H](COP(=O)([O-])OP(=O)([O-])OP(=O)([O-])[O-])O1; InChIKey UFJPAQSLHAGEBL-RRKCRQDMSA-J

Synonyms: 2'-Deoxyinosine 5'-triphosphate; 2'-Deoxyinosine-5'-triphosphate; 2'-deoxyinosine-5'-triphosphate; 2'-deoxyinosine-5'-triphosphate tetraanion; 2'-deoxyinosine-5'-triphosphate(4-); dITP tetraanion; deoxyinosine triphosphate

KEGG C01345; MetaCyc DITP; ChEBI 61382; BiGG ditp

Formed in:
- ATP + dIDP <=> ADP + dITP (rxn02517, EC 2.7.4.6)
- H2O + H+ + dATP => NH3 + dITP (rxn08313)
Consumed in:
- H2O + dITP => PPi + H+ + dIMP (rxn02518, EC 3.6.1.-, 3.6.1.19)
- H2O + dITP => Phosphate + H+ + dIDP (rxn09011, EC 3.6.1.15)